Compound: 7-Aminomethyl-7-carbaguanine
KEGG compound C16675
Also called: 7-Aminomethyl-7-deazaguanine; PreQ1

Properties:
- Formula: C7H9N5O
- Exact mass: 179.0807
- Mol weight: 179.18

Reactions:
- 7-Aminomethyl-7-carbaguanine + 2 NADP+ <=> 7-Cyano-7-carbaguanine + 2 NADPH + 2 H+ (R07605, EC 1.7.1.13)
- tRNA guanine + 7-Aminomethyl-7-carbaguanine <=> tRNA 7-aminomethyl-7-carbaguanine + Guanine (R10209, EC 2.4.2.29)

Pathways:
- Folate biosynthesis (map00790)
- Metabolic pathways (map01100)

Modules:
- PreQ1 biosynthesis, GTP => 7-Aminomethyl-7-deazaguanine (M00988)

Cross-references:
- PubChem: 51090998
- ChEBI: 45126
- PDB-CCD: HNG[PDBj] PRF[PDBj]
- J-GLOBAL: J687.905E
